Branched-chain amino acid biosynthesis
Organism: Homo sapiens
Source: UniProt keyword, keyword

Members (2):
BCAT1, BCAT2